# (-)-menthol dehydrogenase
KEGG ortholog K15094
EC: 1.1.1.207

[Reactions catalysed]
* (-)-Menthol + NADP+ <=> (-)-Menthone + NADPH + H+ (R02177)

[Pathways]
* Monoterpenoid biosynthesis (map00902)
* Biosynthesis of secondary metabolites (map01110)

[Functional classification]
* Enzymes > 1. Oxidoreductases > 1.1  Acting on the CH-OH group of donors > 1.1.1  With NAD+ or NADP+ as acceptor > 1.1.1.207  (-)-menthol dehydrogenase

[Cross-references]
* GO: 0047504

[References]
* Davis EM et al. Monoterpene metabolism. Cloning, expression, and characterization of menthone reductases from peppermint. Plant Physiol 137:873-81 (2005) doi:10.1104/pp.104.053306
